A KEGG ortholog group

Pathways:
* Endocrine resistance (map01522)
* Platinum drug resistance (map01524)
* FoxO signaling pathway (map04068)
* Cell cycle (map04110)
* p53 signaling pathway (map04115)
* Ubiquitin mediated proteolysis (map04120)
* Endocytosis (map04144)
* PI3K-Akt signaling pathway (map04151)
* Cellular senescence (map04218)
* C-type lectin receptor signaling pathway (map04625)
* Thyroid hormone signaling pathway (map04919)
* Shigellosis (map05131)
* Human cytomegalovirus infection (map05163)
* Human papillomavirus infection (map05165)
* Epstein-Barr virus infection (map05169)
* Pathways in cancer (map05200)
* Transcriptional misregulation in cancer (map05202)
* Viral carcinogenesis (map05203)
* Proteoglycans in cancer (map05205)
* MicroRNAs in cancer (map05206)
* Glioma (map05214)
* Prostate cancer (map05215)
* Melanoma (map05218)
* Bladder cancer (map05219)
* Chronic myeloid leukemia (map05220)

Diseases:
* Penile cancer (H00025)
* Choriocarcinoma (H00028)
* Osteosarcoma (H00036)
* Rhabdomyosarcoma (H00037)
* Glioma (H00042)
* Retinoblastoma (H01513)
* Medulloblastoma (H01667)
* Lessel-Kubisch syndrome (H03090)

Functional classification:
* KEGG Orthology (KO) > Brite Hierarchies > Protein families: genetic information processing > Membrane trafficking
* KEGG Orthology (KO) > Brite Hierarchies > Protein families: genetic information processing > Ubiquitin system
* Enzymes > 2. Transferases > 2.3  Acyltransferases > 2.3.2  Aminoacyltransferases > 2.3.2.27  RING-type E3 ubiquitin transferase
* Membrane trafficking > Endocytosis > Clathrin-mediated endocytosis > Ubiquitin E3 ligases
* Ubiquitin system > Ubiquitin ligases (E3) > Single Ring-finger type E3 > MDM2/MDM4 proteins

The ortholog described above: E3 ubiquitin-protein ligase Mdm2
KEGG ortholog K06643
Symbol: MDM2
EC: 2.3.2.27

Genes in model organisms:
* Homo sapiens (human): MDM2
* Mus musculus (house mouse): Mdm2
* Rattus norvegicus (rat): Mdm2
* Danio rerio (zebrafish): mdm2

References:
* Tamborini E et al. Analysis of the molecular species generated by MDM2 gene amplification in liposarcomas. Int J Cancer 92:790-6 (2001) doi:10.1002/ijc.1271
* Taira N et al. ATM augments nuclear stabilization of DYRK2 by inhibiting MDM2 in the apoptotic response to DNA damage. J Biol Chem 285:4909-19 (2010) doi:10.1074/jbc.M109.042341
* Oliner JD et al. Amplification of a gene encoding a p53-associated protein in human sarcomas. Nature 358:80-3 (1992) PMID:1614537
